CDP-ethanolamine:ceramide phosphoethanolaminyltransferase
KEGG reaction R01503

## Equation
CDP-ethanolamine + N-Acylsphingosine <=> CMP + Ceramide phosphoethanolamine

## Compounds
* CMP (C00055, C9H14N3O8P)
* N-Acylsphingosine (C00195, C19H36NO3R)
* CDP-ethanolamine (C00570, C11H20N4O11P2)
* Ceramide phosphoethanolamine (C06062, C21H42N2O6PR)

## Substrate-product pairs
* CMP / CDP-ethanolamine (RC00002)
* N-Acylsphingosine / Ceramide phosphoethanolamine (RC00017)

## Pathways
* Sphingolipid metabolism (map00600)

## Enzymes
* ceramide phosphoethanolamine synthase (EC 2.7.8.48)
* (EC 2.7.8.-)

## Orthologs
* ceramide phosphoethanolamine synthase (CPES, K26283)

## Cross-references
* RHEA: 45895
